Candidate Homo sapiens genes, from OCR of the figure and alias matching: HDAC1, ASF1A, HIRA, PCNA

Caption: The CAF-1-associated pathway. CAF-1 plays a significant role in the deposition of newly translated histone on DNA [152]. It is crucial in maintaining cell viability and, thus, is a tumor proliferation marker [155]
Paper: Comparative Review on Cancer Pathology from Aberrant Histone Chaperone Activity. Jiho Lee, et al. Int J Mol Sci. 2024 Jun;25(12). PMC11203986, F6
Pathway figure: CAF-1-associated pathway
